Organism: Saccharomyces cerevisiae S288C
EC: 2.7.1.1
General function: Involved in ATP binding
Specific function: ATP + D-hexose = ADP + D-hexose 6-phosphate

Pathways
Amino sugar and nucleotide sugar metabolism (PW002413); Ethanol fermentation (PW002448); Fructose Metabolism (PW002390); Mannose Metabolism (PW002391); Starch and sucrose metabolism (PW002481); Amino sugar and nucleotide sugar metabolism (ec00520); Fructose and mannose metabolism (ec00051); Galactose metabolism (ec00052); Glycolysis / Gluconeogenesis (ec00010); Starch and sucrose metabolism (ec00500)

Reactions
D-Fructose + Adenosine triphosphate => Beta-D-Fructose 6-phosphate + Adenosine triphosphate + hydron
D-Mannose + Adenosine triphosphate => hydron + ADP + Mannose 6-phosphate
Adenosine triphosphate + D-Fructose => ADP + Beta-D-Fructose 6-phosphate
Adenosine triphosphate + D-Mannose => ADP + Mannose 6-phosphate
Adenosine triphosphate + D-Fructose => Fructose 6-phosphate + hydron + ADP
Adenosine triphosphate + D-Glucose => aldehydo-D-glucose 6-phosphate + hydron + ADP
Adenosine triphosphate + D-Mannose => D-mannose 6-phosphate + hydron + ADP

Metabolites
D-Galactose; Fructose 6-phosphate; Adenosine triphosphate; Mannose 6-phosphate; D-Glucose; aldehydo-D-glucose 6-phosphate; D-fructose 1-phosphate; D-Fructose; hydron; D-Mannose; ADP; Glucose 6-phosphate; D-mannose 6-phosphate; Beta-D-Fructose 6-phosphate

Gene Ontology
Function: catalytic activity; transferase activity; hexokinase activity; transferase activity, transferring phosphorus-containing groups; binding; nucleoside binding; purine nucleoside binding; adenyl nucleotide binding; adenyl ribonucleotide binding; ATP binding; phosphotransferase activity, alcohol group as acceptor
Process: small molecule metabolic process; alcohol metabolic process; monosaccharide metabolic process; hexose metabolic process; metabolic process; glucose metabolic process; glucose catabolic process; glycolysis; primary metabolic process; carbohydrate metabolic process

References
PMID 7001031, PMID 14562106, PMID 4356621, PMID 17563356, PMID 7670463, PMID 8686379, PMID 17287358, PMID 3003701, PMID 18407956, PMID 3908224, PMID 17330950, PMID 11875433, PMID 3131329

Protein: Hexokinase-1 (HXK1, YFR053C, UniProt P04806); also called Hexokinase PI, Hexokinase-A